ACAA1 (acetyl-CoA acyltransferase 1)
Signalling relations curated in SPIKE. Organism: Homo sapiens.

- Interacts with: WDR5 (IP) [PMID 16713569]